dihydrofluorescein
Homo sapiens, Comparative Toxicogenomics Database, MeSH C110423

Interactions in context:
- ABCB11 protein affects the transport of dihydrofluorescein (PMID 12739759)
